Parental high dietary arachidonic acid levels modulated the hepatic transcriptome of adult zebrafish (Danio rerio) progeny
Parental high dietary arachidonic acid levels modulated the hepatic transcriptome of adult zebrafish (Danio rerio) progeny. Anne-Catrin Adam, et al. PLoS One. 2018;13(8):e0201278. PMC6071982, F4

Filled shapes in the figure represent overlapping differentially expressed genes between RefSeq and Ensembl annotation. Shapes that are highlighted with glow underlie gene expression information exclusively from Ensembl annotation (); acaca (acetyl-CoA carboxylase alpha), aclya (ATP citrate lyase a); acox1 (acyl-CoA oxidase 1, palmitoyl; alias: peroxisomal acyl-CoA oxidase 1); aldh1a2 (aldehyde dehydrogenase 1 family, member A2); bco1 (beta-carotene oxygenase 1); crabp2b (cellular retinoic acid binding protein 2, b); dagla (diacylglycerol lipase, alpha); dgkza (diacylglycerol kinase, zeta a), elovl4b (ELOVL fatty acid elongase 4b); fabp7a (fatty acid binding protein 7, brain, a); fasn (fatty acid synthase); helz2 (helicase with zinc finger 2, transcriptional coactivator); lrata (lecithin retinol acyltransferase a (phosphatidylcholine-retinol O-acyltransferase)); lratb (lecithin retinol acyltransferase b (phosphatidylcholine-retinol O-acyltransferase)); pparaa (peroxisome proliferator-activated receptor alpha a); prkcq (protein kinase C, theta); rbp2b (retinol binding protein 2b, cellular); rdh1 (retinol dehydrogenase 1); retsat (retinol saturase (all-trans-retinol 13,14-reductase)); rxraa (retinoid X receptor, alpha a); scarb1 (scavenger receptor class B, member 1); srebf1 (sterol regulatory element binding transcription factor 1); vldlr (very low density lipoprotein receptor).

Candidate Danio rerio genes, from OCR of the figure and alias matching: scarb1, crabp2b, rbp2b, dgkza, dagla, fasn, acaca, fabp7a, aclya, pparaa, rxraa, acox1, srebf1
Candidate Homo sapiens genes, from OCR of the figure and alias matching: SCARB1, HELZ2, DAGLA, FASN, ACACA, ACOX1, SREBF1
